SynGO synapse annotation of Rpsa
GO-CAM causal activity model. Organism: Mus musculus.
Rationale: The supplemental table S1 contains proteins identified in the PSD preparation (Synaptic junctional protein preparation). For proteins coming from datasets derived from PSD (detergent-resistant synaptic junctions) preparations without defined selection / enrichment of the pre- or postsynaptic compartment we cannot assign these proteins to excitatory and/or inhibitory nor to the presynapse or / and postsynapse without further information.. Experimental description: "Briefly brains from adult mice (strain C57BL/6J; first experiment: 3-12 months of age; second experiment: 4-16 months; n ≥ 14 per experiment) were dissected;..." p. 683
Gene products: Rpsa

Annotated activities:
1. activity of Rpsa [cell fractionation, mass spectrometry: PMID 18056256]
   occurs in: synapse (part of glutamatergic synapse (part of brain)) [PMID 18056256]